A KEGG ortholog group

[Pathways]
* ABC transporters (map02010)

[Functional classification]
* KEGG Orthology (KO) > Brite Hierarchies > Protein families: signaling and cellular processes > Transporters
* Enzymes > 7. Translocases > 7.5  Catalysing the translocation of carbohydrates and their derivatives > 7.5.2  Linked to the hydrolysis of a nucleoside triphosphate > 7.5.2.7  ABC-type D-ribose transporter
* Transporters > ABC transporters, prokaryotic type > Saccharide, polyol, and lipid transporters > Ribose transporter

Name of this ortholog: ribose transport system ATP-binding protein
KEGG ortholog K10441
Symbol: rbsA
EC: 7.5.2.7

[Genes in model organisms]
* Escherichia coli K-12 MG1655: rbsA
* Bacillus subtilis subsp. subtilis 168: rbsA
* Pseudomonas aeruginosa PAO1: rbsA

[Cross-references]
* COG: COG1129
* GO: 0015611
* TC: 3.A.1.2

[References]
* Woodson K and Devine KM. Analysis of a ribose transport operon from Bacillus subtilis. Microbiology 140 ( Pt 8):1829-38 (1994) PMID:7921236
* Bell AW et al. The nucleotide sequences of the rbsD, rbsA, and rbsC genes of Escherichia coli K12. J Biol Chem 261:7652-8 (1986) PMID:3011793
* Stewart JB and Hermodson MA. Topology of RbsC, the membrane component of the Escherichia coli ribose transporter. J Bacteriol 185:5234-9 (2003) doi:10.1128/JB.185.17.5234-5239.2003
